EC 6.3.1.8: glutathionylspermidine synthase (BRENDA)
Reaction: glutathione + spermidine + ATP = glutathionylspermidine + ADP + phosphate
Class: Ligases > Forming carbon-nitrogen bonds > Acid—ammonia (or amine) ligases (amide synthases)
Synonyms: Glutathione:spermidine ligase (ADP-forming), Synthetase, glutathionylspermidine, Synthetase, glutathionylspermidine (Crithidia fasciculata strain HS6 gene Cf-GSS), GenBank U66520-derived protein GI 1813514, Glutathionylspermidine synthetase (Crithidia fasciculata strain HS6 gene Cf-GSS), Synthetase, glutathionylspermidine (Crithidia fasciculata), Glutathionylspermidine synthetase (Crithidia fasciculata), Synthetase, glutathionylspermidine (Crithidia fasciculata fragment), Synthetase, glutathionylspermidine (Escherichia coli clone pJBM1 gene gsp), Gen Bank AE000381-derived protein GI 1789361, Protein (Escherichia coli strain K12-MG1655 gene gsp), Gsp synthetase, Glutathionylspermidine synthetase/amidase, Glutathione:spermidine ligase [ADP-forming], GspS, TryS, glutathionylspermidine synthetase, GspSA, bifunctional glutathionylspermidine synthetase/amidase, LiGSPS
BRENDA pathways: glutathione metabolism
KEGG pathways: Glutathione metabolism
MetaCyc pathways: glutathionylspermidine biosynthesis

Protein in Crithidia fasciculata: studied in [Nadeau 1995, Smith 1992, De Craecker 1997, Amssoms 2002]; GSP (P90518) [Tetaud 1998, Oza 2002, Oza 2008]; GSP (P90518), TryS (Q5DM89) (TryS (Q5DM89): trypanothione synthase; a dual specificity enzyme) [Comini 2005]
Reaction and mechanism in Crithidia fasciculata: glutathione + spermidine + ATP = glutathionylspermidine + ADP + phosphate (the reaction is catalyzed by trypanothione synthase and glutathionylspermidine synthase in Crithidia fasciculata) [Comini 2005]; glutathione + spermidine + ATP = glutathionylspermidine + ADP + phosphate (the reaction is catalyzed by trypanothione synthase, EC 6.3.1.9, and glutathionylspermidine synthase, EC 6.3.1.8, in Crithidia fasciculata) [Comini 2005]; glutathione + spermidine + ATP = glutathionylspermidine + ADP + phosphate (the kinetic mechanism obeys a rapid equilibrium random ter-ter model) [Oza 2008]
Natural substrates and products in Crithidia fasciculata: gamma-L-Glutamyl-L-cysteinyl-glycine + spermidine + ATP -> ? (the enzyme is involved in the biosynthesis of the trypanosomatid-specific dithiol trypanothione) [Smith 1992]; gamma-L-Glutamyl-L-cysteinyl-glycine + spermidine + ATP -> ? (synthesis of trypanothione, which is involved in maintaining intracellular thiol redox and in defense against oxidants) [Tetaud 1998]; glutathione + spermidine + ATP -> glutathionylspermidine + ADP + phosphate [Comini 2005]; glutathione + spermidine + ATP -> glutathionylspermidine + ADP + phosphate (trypanothione synthase) [Comini 2005]; the trypanothione synthase also converts glutathionylspermidine further to trypanothione catalyzing the reaction of EC 6.3.1.9 [Comini 2005]; glutathione + spermidine + ATP -> glutathionylspermidine + ADP + phosphate (glutathionylspermidine is an intermediate formed in the biosynthesis of trypanothione, an essential metabolite in defence against chemical and oxidative stress in the kinetoplastida) [Oza 2008]
Substrates and products in Crithidia fasciculata: gamma-L-Glu-L-Cys-Gly + spermidine + ATP -> N1-(gamma-L-Glu-L-Cys-Gly)-spermidine + ADP + phosphate [Nadeau 1995, Smith 1992, Tetaud 1998, De Craecker 1997]; gamma-L-Glu-L-Cys-Gly + spermidine + MgATP2- -> N1-(gamma-L-Glu-L-Cys-Gly)-spermidine + MgADP- + phosphate [Tetaud 1998, Oza 2002]; gamma-Glu-Gly-Gly + spermidine + ATP -> N1-(gamma-Glu-Gly-Gly)-spermidine + ADP + phosphate (at 14% of the activity with gamma-L-Glu-L-Cys-Gly) [De Craecker 1997]; gamma-Glu-L-Cys(S-butyl)-Gly + spermidine + ATP -> N1-(gamma-Glu-L-Cys(S-butyl)-Gly)-spermidine + ADP + phosphate (at 24% of the activity with gamma-L-Glu-L-Cys-Gly) [De Craecker 1997]; gamma-Glu-L-Cys(S-ethyl)-Gly + spermidine + ATP -> N1-(gamma-Glu-L-Cys(S-ethyl)-Gly)-spermidine + ADP + phosphate (at 77% of the activity with gamma-L-Glu-L-Cys-Gly) [De Craecker 1997]; gamma-Glu-L-Cys(S-propyl)-Gly + spermidine + ATP -> N1-(gamma-Glu-L-Cys(S-propyl)-Gly)-spermidine + ADP + phosphate (at 56% of the activity with gamma-L-Glu-L-Cys-Gly) [De Craecker 1997]; gamma-Glu-L-Ser-Gly + spermidine + ATP -> N1-(gamma-Glu-L-Ser-Gly)-spermidine + ADP + phosphate (at 16% of the activity with gamma-L-Glu-L-Cys-Gly) [De Craecker 1997]; gamma-L-Glu-L-Ala-Gly + spermidine + ATP -> N1-(gamma-L-Glu-L-Ala-Gly)-spermidine + ADP + phosphate (at 28% of the activity with gamma-L-Glu-L-Cys-Gly) [De Craecker 1997]; gamma-L-Glu-L-alpha-aminobutyryl-Gly + spermidine + ATP -> N1-(gamma-L-Glu-L-alpha-aminobutyryl-Gly)-spermidine (gamma-L-Glu-L-alpha-aminobutyryl-Gly i.e. ophthalmic acid) [De Craecker 1997]; gamma-L-Glu-L-Cys(S-methyl)-Gly + spermidine + ATP -> N1-(gamma-L-Glu-L-Cys(S-methyl)-Gly)-spermidine + ADP + phosphate (at 74% of the activity with gamma-L-Glu-L-Cys-Gly) [De Craecker 1997]; gamma-L-Glu-L-Ile-Gly + spermidine + ATP -> N1-(gamma-L-Glu-L-Ile-Gly)-spermidine + ADP + phosphate (at 70% of the activity with gamma-L-Glu-L-Cys-Gly) [De Craecker 1997]; gamma-L-Glu-L-Val-Gly + spermidine + ATP -> N1-(gamma-L-Glu-L-Val-Gly)-spermidine + ADP + phosphate (at 88% of the activity with gamma-L-Glu-L-Cys-Gly) [De Craecker 1997]; glutathionylspermidine + H2O -> glutathione + spermidine (amidase activity) [Oza 2002]; gamma-L-Glu-L-Cys-Gly + spermidine + MgATP2- -> N1-(gamma-L-Glu-L-Cys-Gly)-spermidine + MgADP- + phosphate (substitution of the glycine part abolishes activity) [Amssoms 2002]; 2 glutathione + spermidine + 2 ATP -> N1,N8-bis(glutathionyl)spermidine + 2 ADP + 2 phosphate (trypanothione synthase overall reaction) [Comini 2005]
Substrates and products in Crithidia fasciculata: glutathione + spermidine + ATP -> glutathionylspermidine + ADP + phosphate (specific for, the enzyme is distinct from the trypanothione synthase, which also catalyzes the reaction but converts glutathionylsperimidine further to trypanothione) [Comini 2005]; glutathione + spermidine + ATP -> glutathionylspermidine + ADP + phosphate [Oza 2008]; model of ter-reactant mechanism of GspS catalysis and postulated overview [Oza 2008]
Cofactors in Crithidia fasciculata: ATP (as MgATP2-) [Comini 2005]; ATP [Oza 2008]
Metals and ions in Crithidia fasciculata: Mg2+ (as MgATP2-) [Comini 2005]; Mg2+ [Oza 2008]
Inhibitors (-) in Crithidia fasciculata: reduced trypanothione [Smith 1992]; gamma-Aminobutyryl-L-Ala-Gly (5 mM, 10% inhibition) [De Craecker 1997]; gamma-L-Glu-D-Phe-Gly (5 mM, 10% inhibition) [De Craecker 1997]; gamma-L-Glu-L-Leu (5 mM, 10% inhibition) [De Craecker 1997]; gamma-L-Glu-L-Leu-Gly (5 mM, 58% inhibition) [De Craecker 1997]; gamma-L-Glu-L-leu-L-Ala (5 mM, 95% inhibition) [De Craecker 1997]; gamma-L-Glu-L-Phe-Gly (5 mM, 73% inhibition) [De Craecker 1997]; gamma-L-Glu-L-Ser-Gly (5 mM, 50% inhibition) [De Craecker 1997]; gamma-L-Glu-L-Val (5 mM, 10% inhibition) [De Craecker 1997]; gamma-L-Glu-L-Val-L-Ala (5 mM, 58% inhibition) [De Craecker 1997]; Glutaryl-L-Val-Gly (5 mM, 10% inhibition) [De Craecker 1997]; L-beta-Asp-L-Leu-Gly (5 mM, 42% inhibition) [De Craecker 1997]; L-beta-Asp-L-Val-Gly (5 mM, 15% inhibition) [De Craecker 1997]; L-Cys-Gly (5 mM, 20% inhibition) [De Craecker 1997]; gamma-L-glutamyl-L-cysteinyl-diaminopropionic acid [Amssoms 2002]; a series of glutathione analogs where the glycine moiety is substituted for other amino acids can act as inhibitors [Amssoms 2002]; Phosphinate (behaves as a slow-binding bisubstrate inhibitor, competitive with respect to GSH and spermidine) [Oza 2008]; phosphinate analogue of glutathionylspermidine (slow tight-binding inhibition) [Oza 2008]; phosphonate (acts as a a simple ground state analogue of glutathione) [Oza 2008]; phosphonate analogue of glutathionylspermidine (classical, linear competitive inhibition with respect to GSH) [Oza 2008]
Ki in Crithidia fasciculata: 5 mM for gamma-L-Glu-L-Ser-Gly [De Craecker 1997]; 7.2 mM for gamma-L-glutamyl-L-cysteinyl-diaminopropionic acid [Amssoms 2002]; inhibition kinetics and mechanism, model of ter-reactant mechanism of GspS catalysis and postulated, overview [Oza 2008]; 0.019 mM for phosphinate analogue of glutathionylspermidine (pH 7.2, 25°C) [Oza 2008]; 0.029 mM for Phosphinate (pH 7.2, 25°C) [Oza 2008]; 0.156 mM for phosphonate analogue of glutathionylspermidine (pH 7.2, 25°C) [Oza 2008]
IC50 in Crithidia fasciculata: 0.072 mM for Phosphinate (pH 7.2, 25°C) [Oza 2008]
KM in Crithidia fasciculata: 0.13 mM for gamma-L-Glu-L-Cys(S-methyl)-Gly [De Craecker 1997]; 0.18 mM for gamma-Glu-L-Cys(S-ethyl)-Gly [De Craecker 1997]; 0.4 mM for gamma-L-Glu-L-Ile-Gly [De Craecker 1997]; 0.53 mM for gamma-Glu-L-Cys(S-propyl)-Gly [De Craecker 1997]; 0.67 mM for gamma-L-Glu-L-Val-Gly [De Craecker 1997]; 0.91 mM for gamma-L-Glu-L-Cys-Gly [De Craecker 1997]; 4 mM for gamma-L-Glu-L-Ala-Gly [De Craecker 1997]; 14 mM for gamma-Glu-L-Cys(S-butyl)-Gly [De Craecker 1997]; 0.059 mM for spermidine (pH 7.3, 25°C, synthetase activity) [Oza 2002]; 0.078 mM for spermidine (pH 7.3, 25°C, synthetase activity of the C79A mutant) [Oza 2002]; 0.096 mM for MgADP- (pH 7.3, 25°C, synthetase activity of the C79A mutant) [Oza 2002]; 0.114 mM for MgADP- (pH 7.3, 25°C, synthetase activity) [Oza 2002]; 0.171 mM for glutathione (pH 7.3, 25°C, synthetase activity of the C79A mutant) [Oza 2002]; 0.242 mM for glutathione (pH 7.3, 25°C, synthetase activity) [Oza 2002]; 0.5 mM for glutathionylspermidine (pH 7.3, 25°C, amidase activity) [Oza 2002]; 0.052 mM for ATP (pH 7.2, 25°C, recombinant trypanothione synthase performing the glutathionylspermidine synthase reaction) [Comini 2005]; 1.175 mM for glutathione (pH 7.2, 25°C, recombinant trypanothione synthase performing the glutathionylspermidine synthase reaction) [Comini 2005]; 7.424 mM for spermidine (pH 7.2, 25°C, recombinant trypanothione synthase performing the glutathionylspermidine synthase reaction) [Comini 2005]; 0.157 mM for spermidine (pH 7.2, 25°C) [Oza 2008]; 0.215 mM for ATP (pH 7.2, 25°C) [Oza 2008]; 0.609 mM for glutathione (pH 7.2, 25°C) [Oza 2008]
kcat in Crithidia fasciculata: 2.5 s-1 for gamma-L-Glu-L-Ala-Gly [De Craecker 1997]; 8.7 s-1 for gamma-Glu-L-Cys(S-propyl)-Gly [De Craecker 1997]; 8.8 s-1 for gamma-L-Glu-L-Cys(S-methyl)-Gly [De Craecker 1997]; 9.2 s-1 for gamma-Glu-L-Cys(S-butyl)-Gly [De Craecker 1997]; 10 s-1 for gamma-L-Glu-L-Ile-Gly [De Craecker 1997]; 11.3 s-1 for gamma-Glu-L-Cys(S-ethyl)-Gly [De Craecker 1997]; 11.8 s-1 for gamma-L-Glu-L-Val-Gly [De Craecker 1997]; 15 s-1 for gamma-L-Glu-L-Cys-Gly [De Craecker 1997]; 4.2 s-1 for spermidine (pH 7.2, 25°C, recombinant trypanothione synthase performing the glutathionylspermidine synthase reaction) [Comini 2005]
Specific activity in Crithidia fasciculata: enzyme cloned in Escherichia coli and Saccharomyces cerevisiae is inactive [Tetaud 1998]; 7.9 µmol/min/mg (pH 7.3, 25°C, synthetase activity) [Oza 2002]; 2 µmol/min/mg (about, purified recombinant trypanothione synthase performing the glutathionylspermidine synthase reaction) [Comini 2005]
Variants in Crithidia fasciculata: C79A (mutant retains synthetase activity, but loses amidase activity) [Oza 2002]
Subunits in Crithidia fasciculata: x * 90000, SDS-PAGE [Smith 1992]; in vivo a complex between EC 6.3.1.8 and EC 6.3.1.9 exists that persists during purification [Smith 1992]; monomer (1 * 90000, SDS-PAGE) [Tetaud 1998]; monomer (1 * 86000, SDS-PAGE) [Oza 2002]
Molecular weight in Crithidia fasciculata: 90000 Da (x * 90000, SDS-PAGE) [Smith 1992]; 80340 Da (predicted from sequence) [Tetaud 1998]; 80640 Da (MALDI-TOF MS) [Tetaud 1998]; 90000 Da (1 * 90000, SDS-PAGE) [Tetaud 1998]; 80520 Da (MALDI-TOF MS) [Oza 2002]; 85200 Da (gel filtration) [Oza 2002]; 86000 Da (1 * 86000, SDS-PAGE) [Oza 2002]
pH optimum in Crithidia fasciculata: 7.31 [Oza 2002]; 7.2 (assay at) [Comini 2005, Oza 2008]
pH range in Crithidia fasciculata: 6.8-8 [Oza 2002]
Temperature optimum in Crithidia fasciculata: 25 °C (assay at) [Comini 2005, Oza 2008]
pI in Crithidia fasciculata: 4.6-4.7 (isoelectric focusing) [Oza 2002]
Storage in Crithidia fasciculata: -80°C, 4 months, loses less than 10% synthetase activity [Oza 2002]
Cloning in Crithidia fasciculata: expression in Escherichia coli and Saccharomyces cerevisiae [Tetaud 1998]; overexpression in Escherichia coli and Saccharomyces cerevisiae of the gene Cf-GSS yields insoluble proteins [Tetaud 1998]; expression of a recombinant histidine-tagged enzyme in Escherichia coli [Oza 2002]; gene gspS, DNA and amino acid sequence determination and analysis, expression as His-tagged enzyme in Escherichia coli strain BL21(DE3) [Oza 2008]
Purification in Crithidia fasciculata: using Ni-chelating and anion-exchange chromatography [Oza 2002]; recombinant His-tagged enzyme from Escherichia coli strain BL21(DE3) to over 98% purity [Oza 2008]
Application in Crithidia fasciculata: pharmacology (the enzyme would serve as a potential target for antiparasitic chemotherapy) [Nadeau 1995]
Names used in Crithidia fasciculata: GspS [Oza 2002, Comini 2005, Oza 2008]; TryS [Comini 2005]

Protein in Escherichia coli: studied in [Tabor 1971, Chen 1997]; the enzyme is bifunctional and also catalyzes the glutathionylspermidine amidase reaction, EC 3.5.1.78, resulting in a net hydrolysis of ATP [Lin 1997]; the two activities of the bifunctional enzyme reside in distinct domains; the enzyme is bifunctional and also catalyzes the glutathionylspermidine amidase reaction, EC 3.5.1.78, resulting in a net hydrolysis of ATP [Bollinger 1995]; gss (P0AES0) [Pai 2006]; gss (P0AES0) (bifunctional glutathionylspermidine synthetase/amidase) [Chiang 2010, Pai 2011]; gss (P0AES0) (gene gss) [Sui 2012]
Natural substrates and products in Escherichia coli: gamma-L-Glutamyl-L-cysteinyl-glycine + spermidine + ATP -> ? (key enzyme that participates in the first of two similar steps of trypanothione biosynthesis) [Chen 1997]; glutathione + spermidine + ATP -> glutathionylspermidine + ADP + phosphate [Sui 2012]; Escherichia coli proteins YgiC and YjfC, encoded by genes ygiC and yjfC, cannot synthesize G-Sp, GSH, or GSH intermediates, they are no glutathionylspermidine synthetase/amidases, but show ATP-hydrolysis activity [Sui 2012]
Substrates and products in Escherichia coli: gamma-L-Glu-L-Cys-Gly + spermidine + ATP -> N1-(gamma-L-Glu-L-Cys-Gly)-spermidine + ADP + phosphate [Tabor 1971, Lin 1997, Chen 1997]; glutathione + spermidine + ATP -> glutathionylspermidine + ADP + phosphate [Pai 2006]
Cofactors in Escherichia coli: ATP [Pai 2006, Sui 2012]
Metals and ions in Escherichia coli: Mg2+ (required) [Tabor 1971, Sui 2012]; Mg2+ (two Mg ions per molecule) [Pai 2006]
Inhibitors (-) in Escherichia coli: N1-glutathionylspermidine analogs (selective inhibitors against EC 6.3.1.8 and EC 3.5.1.78 activities provide evidence of interdomain communication in the bifunctional enzyme) [Lin 1997]; Hydrogen O-[3-[N-(4-Aminobutyl)amino]propyl][[(gamma-glutamylalanyl)amino]methyl]phosphonate [Chen 1997]; design, synthesis, and biochemical evaluation of phosphonate and phosphonamidate analogs of glutathionylspermidine as inhibitors [Chen 1997]; Non-polyamine-containing phosphoamidate [Chen 1997]; Polyamine-containing phosphapeptides (potent and selective) [Chen 1997]; (2-[[([2-[(4-amino-4-carboxybutanoyl)amino]propanoyl]amino)methyl](hydroxy)phosphoryl]ethyl)(hydroxy)dioxophosphate(1-) (inhibits the reaction in the presence of spermidine) [Pai 2006]; 4-[(14-ammonio-5-hydroxy-1-methyl-5-oxido-2-oxo-6-oxa-3,10-diaza-5-phosphatetradec-1-yl)amino]-1-carboxy-4-oxobutan-1-aminium [Pai 2006]; 4-[[2-([[[4-[(4-ammoniobutyl)amino]butyl](hydroxy)phosphoryl]methyl]amino)-1-methyl-2-oxoethyl]amino]-1-carboxy-4-oxobutan-1-aminium [Pai 2006]; gamma-glutamyl-N-[[(3-aminopropoxy)(2-phosphonoethyl)phosphoryl]methyl]alaninamide [Pai 2006]; H2O2 leads to inhibition of the amidase activity, while the glutathionylspermidine synthase activity is almost unaffected [Chiang 2010]
Ki in Escherichia coli: 0.0000078 mM for 4-[[2-([[[4-[(4-ammoniobutyl)amino]butyl](hydroxy)phosphoryl]methyl]amino)-1-methyl-2-oxoethyl]amino]-1-carboxy-4-oxobutan-1-aminium [Pai 2006]; 0.006 mM for 4-[(14-ammonio-5-hydroxy-1-methyl-5-oxido-2-oxo-6-oxa-3,10-diaza-5-phosphatetradec-1-yl)amino]-1-carboxy-4-oxobutan-1-aminium [Pai 2006]
KM in Escherichia coli: 0.0224 mM for glutathione (mutant enzyme R598A) [Pai 2006]; 0.076 mM for spermidine (wild type enzyme) [Pai 2006]; 0.076 mM for spermidine (mutant enzyme S337A) [Pai 2006]; 0.126 mM for spermidine (mutant enzyme S335A) [Pai 2006]; 0.153 mM for spermidine (mutant enzyme K607A) [Pai 2006]; 0.182 mM for spermidine (mutant enzyme R538A) [Pai 2006]; 0.218 mM for glutathione (wild type enzyme) [Pai 2006]; 0.224 mM for glutathione (mutant enzyme S337A) [Pai 2006]; 0.251 mM for glutathione (mutant enzyme K607A) [Pai 2006]; 0.406 mM for spermidine (mutant enzyme C338A) [Pai 2006]; 0.407 mM for glutathione (mutant enzyme E391A) [Pai 2006]; 0.665 mM for spermidine (mutant enzyme R598A) [Pai 2006]; 0.691 mM for glutathione (mutant enzyme T441A) [Pai 2006]; 0.794 mM for glutathione (mutant enzyme S335A) [Pai 2006]; 1.008 mM for spermidine (mutant enzyme E392A) [Pai 2006]; 1.324 mM for glutathione (mutant enzyme R538A) [Pai 2006]; 1.61 mM for spermidine (mutant enzyme T441A) [Pai 2006]; 2.098 mM for glutathione (mutant enzyme C338A) [Pai 2006]; 4.522 mM for spermidine (mutant enzyme E391A) [Pai 2006]; 7.298 mM for glutathione (mutant enzyme E392A) [Pai 2006]
Specific activity in Escherichia coli: 7.4 µmol/min/mg [Bollinger 1995]
Function in Escherichia coli: physiological function (hypersensitivities of the GspSA/glutaredoxin null mutants to H2O2 support the idea that GspSA and Grx synergistically defend against oxidative damage) [Chiang 2010]
Variants in Escherichia coli: C338A (increased Km compared to the wild type enzyme) [Pai 2006]; E391A (increased Km compared to the wild type enzyme) [Pai 2006]; E392A (increased Km compared to the wild type enzyme) [Pai 2006]; K607A (increased Km compared to the wild type enzyme) [Pai 2006]; R316E (no activity) [Pai 2006]; R538A (increased Km compared to the wild type enzyme) [Pai 2006]; R598A (decreased Km compared to the wild type enzyme) [Pai 2006]; S335A (increased Km compared to the wild type enzyme) [Pai 2006]; S337A (increased Km compared to the wild type enzyme) [Pai 2006]; T441A (increased Km compared to the wild type enzyme) [Pai 2006]
Subunits in Escherichia coli: dimer (2 * 70000, analytical ultracentrifugation) [Pai 2006]
Molecular weight in Escherichia coli: 70000 Da (2 * 70000, analytical ultracentrifugation) [Pai 2006]; 138000 Da (analytical ultracentrifugation) [Pai 2006]
pH optimum in Escherichia coli: 6.8 (assay at) [Sui 2012]
Temperature optimum in Escherichia coli: 37 °C (assay at) [Sui 2012]
Thermal stability in Escherichia coli: 90 °C (purified recombinant GspSA C59A, 3 min, inactivation) [Sui 2012]
Crystal structure in Escherichia coli: hanging drop vapour diffusion method generating crystals of GspS in 0.1M TrisHCl (pH 8.5) containing 12% (v/v) PEG3350 and 0.5 M MgCl2 [Pai 2006]; mutant C59A lacking amidase activity, in complex with amidase substrate gluthionylspermidine and ADP. Homodimer, and each monomer contains the N-terminal amidase and C-terminal synthetase domains connected by a linker in between [Pai 2011]
Cloning in Escherichia coli: expressed in Escherichia coli BL21 (DE3) cells [Pai 2006]; expression of enzyme mutant GspSA C59A in Escherichia coli strain BL21(DE3) [Sui 2012]
Purification in Escherichia coli: nickel affinity column chromatography [Pai 2006]; recombinant enzyme mutant GspSA C59A from Escherichia coli strain BL21(DE3) [Sui 2012]
Names used in Escherichia coli: glutathionylspermidine synthetase [Pai 2006]; GspS [Pai 2006]; GspSA [Chiang 2010, Sui 2012]; bifunctional glutathionylspermidine synthetase/amidase (UniProt) [Sui 2012]; Glutathionylspermidine synthetase/amidase [Sui 2012]

Protein in Trypanosoma brucei: bifunctional enzyme with glutathionylspermidine synthase and trypanothione synthase activity [Ariyanayagam 2005, Comini 2004]
Natural substrates and products in Trypanosoma brucei: glutathione + spermidine + ATP -> glutathionylspermidine + ADP + phosphate (trypanothione synthase catalyzes both the reaction of glutathionylspermidine synthase, EC 6.3.1.8, and of trypanothione synthase, EC 6.3.1.9, in Trypanosoma brucei) [Ariyanayagam 2005, Comini 2004]; important reaction in defense against chemical and oxidant stress, thiol redox homeostasis, ribonucleotide metabolism, and drug resistance in parasitic kinetoplastids [Ariyanayagam 2005]; the enzyme is important for several functions, e.g. for detoxification of H2O2 and organic hyperoxids, and ribonucleotide reduction [Comini 2004]
Cofactors in Trypanosoma brucei: ATP [Ariyanayagam 2005, Comini 2004]
Metals and ions in Trypanosoma brucei: Mg2+ [Comini 2004]
Inhibitors (-) in Trypanosoma brucei: buthionine sulfoximine [Comini 2004]; megazol [Comini 2004]; Melarsen oxide [Comini 2004]; the enzyme mediates resistance to H2O2 and organic hyperoxids, and to trypanocidic drugs [Comini 2004]; nifurtimox [Comini 2004]; Pentamidine [Comini 2004]; triostam [Comini 2004]
Localisation in Trypanosoma brucei: kinetoplast [Ariyanayagam 2005]
Variants in Trypanosoma brucei: enzyme downregulation leads to decreased growth rate of the parasite, increased H2O2 and tert-butylhydroperoxide sensitivity, enzyme knockdown leads to depletion of both trypanothione and glutathionylspermidine, and glutathione and polyamine accumulation, RNA interference method, overview [Ariyanayagam 2005]; enzyme downregulation leads to increased trypanocidic drug sensitivity, enzyme knockdown leads to depletion of both trypanothione and glutathionylspermidine and glutathione accumulation, RNA interference method, overview [Comini 2004]
Cloning in Trypanosoma brucei: DNA sequence determination, cloning and RNAi transfection, expression in Escherichia coli [Ariyanayagam 2005]; enzyme expression analysis, cloning and transfection of RNAi [Comini 2004]
Application in Trypanosoma brucei: drug development (the enzyme is a target for drug development) [Comini 2004]

Protein in Leishmania infantum: GSP (A4I1T8) [Sousa 2014]
Natural substrates and products in Leishmania infantum: glutathione + spermidine + ATP -> glutathionylspermidine + ADP + phosphate [Sousa 2014]
Cofactors in Leishmania infantum: ATP [Sousa 2014]
Metals and ions in Leishmania infantum: Mg2+ (required) [Sousa 2014]
Function in Leishmania infantum: physiological function (glutathionylspermidine synthetase (GSPS) is capable of performing the first step of trypanothione synthesis yielding glutathionylspermidine, this monothiol can substitute for trypanothione in some reactions. But trypanothione synthetase, EC 6.3.1.9, and not glutathionylspermidine synthetase, EC 6.3.1.8, is essential for Leishmania infantum, superfluous role of enzyme GSPS. LiGSPS is not crucial for survival and replication of Leishmania infantum promastigotes and amastigotes, trypanothione synthase, TRYS, might be redundant in parasites harboring GSPS) [Sousa 2014]
Source tissue in Leishmania infantum: the extracellular promastigotes residing in the insect vector and the intracellular amastigotes thriving in mammalian hosts, expression of LiGSPS cannot be detected directly in Leishmania infantum [Sousa 2014]
Variants in Leishmania infantum: generation of a knockout GSPS mutant line by gene targeting, the mutant is viable and capable of replicating in both life cycle stages of the parasite, the extracellular promastigotes residing in the insect vector and the intracellular amastigotes thriving in mammalian hosts [Sousa 2014]
pH optimum in Leishmania infantum: 7.4 (assay at) [Sousa 2014]
Temperature optimum in Leishmania infantum: 22 °C (assay at room temperature) [Sousa 2014]
Cloning in Leishmania infantum: recombinant expression of His6-tagged enzyme in Escherichia coli strain Rosetta (DE3) in inclusion bodies [Sousa 2014]
Purification in Leishmania infantum: recombinant His6-tagged enzyme solubilized from Escherichia coli strain Rosetta (DE3) inclusion bodies by nickel affinity chromatography and gel filtration [Sousa 2014]
Renaturation in Leishmania infantum: recombinant His6-tagged enzyme from Escherichia coli strain Rosetta (DE3) inclusion bodies by solubilization with 8 M urea, 5 mM imidazole, and 1 mM 2-mercaptoethanol [Sousa 2014]
Application in Leishmania infantum: GSPS is no valuable target for antiparasitic drug development [Sousa 2014]
Names used in Leishmania infantum: GspS [Sousa 2014]; LiGSPS [Sousa 2014]

Protein in Escherichia coli K-12: gss (P0AES0) (gene gss) [Chattopadhyay 2013]
Function in Escherichia coli K-12: transcriptome analyses, overview. A large number of genes are either upregulated (76 genes more than threefold) or downregulated (35 genes more than threefold) by the loss of the gss gene [Chattopadhyay 2013]
Cloning in Escherichia coli K-12: gene gss, DNA and amiino acid sequence determination and analysis, sequence comparisons and phylogenetic analysis, transcriptome analyses [Chattopadhyay 2013]
Names used in Escherichia coli K-12: bifunctional glutathionylspermidine synthetase/amidase (UniProt) [Chattopadhyay 2013]; Glutathionylspermidine synthetase/amidase [Chattopadhyay 2013]

Protein in Leishmania major: inactive gene GSPS; inactive gene GSPS [Oza 2005]
Cloning in Leishmania major: gene GSPS, a pseudogene with 2 frame shift mutations and 2 stop codons, inactive enzyme, phylogenetic analysis [Oza 2005]
Names used in Leishmania major: GspS [Oza 2005]

Protein in Leishmania infantum MHOM / MA / 67 / ITMAP263: GSP (A4I1T8) [Sousa 2014]
Natural substrates and products in Leishmania infantum MHOM / MA / 67 / ITMAP263: glutathione + spermidine + ATP -> glutathionylspermidine + ADP + phosphate [Sousa 2014]

References:
[Tabor 1971] Tabor, H.; Tabor, C.W. Glutathionylspermidine synthetase (1971), Methods Enzymol., 17, 815-817.
[Nadeau 1995] Nadeau, K.C. Biochemical studies on protein folding chaperones (HSP90 and cyclophilin) and on trypanosomal enzymes (trypanothione and glutathionylspermidine synthetases) (heat shock protein) (1995), Diss. Abstr. Int. B, 56, 3744.
[Smith 1992] Smith, K.; Nadeau, K.; Bradley, M.; Walsh, C.; Fairlamb, A.H. Purification of glutathionylspermidine and trypanothione synthetase from Crithidia fasciculata (1992), Protein Sci., 1, 874-883.
[Tetaud 1998] Tetaud, E.; Manai, F.; Barrett, M.P.; Nadeau, K.; Walsh, C.T.; Fairlamb, A.H. Cloning and characterization of the two enzymes responsible for trypanothione biosynthesis in Crithidia fasciculata (1998), J. Biol. Chem., 273, 19383-19390.
[De Craecker 1997] De Craecker, S.; Verbruggen, C.; Rajan, P.; Smith, K.; Haemers, A.; Fairlamb, A.H. Characterization of the peptide substrate specificity of glutathionylspermidine synthetase from Crithidia fasciculata (1997), Mol. Biochem. Parasitol., 84, 25-32.
[Lin 1997] Lin, C.H.; Chen, S.; Kwon, D.S.; Coward, J.K.; Walsh, C.T. Aldehyde and phosphinate analogs of glutathione and glutathionylspermidine: potent, selective binding inhibitors of the E. coli bifunctional glutathionylspermidine synthetase/amidase (1997), Chem. Biol., 4, 859-866.
[Chen 1997] Chen, S.; Lin, C.H.; Kwon, D.S.; Walsh, C.T.; Coward, J.K. Design, synthesis, and biochemical evaluation of phosphonate and phosphonamidate analogs of glutathionylspermidine as inhibitors of glutathionylspermidine synthetase/amidase from Escherichia coli (1997), J. Med. Chem., 40, 3842-3850.
[Bollinger 1995] Bollinger, J.M.; Kwon, D.S.; Huisman, G.W.; Kolter, R.; Walsh, C.T. Glutathionylspermidine metabolism in Escherichia coli. Purification, cloning, overproduction, and characterization of a bifunctional glutathionylspermidine synthetase/amidase (1995), J. Biol. Chem., 270, 14031-14041.
[Oza 2002] Oza, S.L.; Ariyanayagam, M.R.; Fairlamb, A.H. Characterization of recombinant glutathionylspermidine synthetase/amidase from Crithidia fasciculata (2002), Biochem. J., 364, 679-686.
[Amssoms 2002] Amssoms, K.; Oza, S.L.; Augustyns, K.; Yamani, A.; Lambeir, A.M.; Bal, G.; Van der Veken, P.; Fairlamb, A.H.; Haemers, A. Glutathione-like tripeptides as inhibitors of glutathionylspermidine synthetase. Part 2: Substitution of the glycine part (2002), Bioorg. Med. Chem. Lett., 12, 2703-2705.
[Ariyanayagam 2005] Ariyanayagam, M.R.; Oza, S.L.; Guther, M.L.S.; Fairlamb, A.H. Phenotypic analysis of trypanothione synthetase knockdown in the African trypanosome (2005), Biochem. J., 391, 425-432.
[Comini 2004] Comini, M.A.; Guerrero, S.A.; Haile, S.; Menge, U.; Lunsdorf, H.; Flohe, L. Valdiation of Trypanosoma brucei trypanothione synthetase as drug target (2004), Free Radic. Biol. Med., 36, 1289-1302.
[Comini 2005] Comini, M.; Menge, U.; Wissing, J.; Flohe, L. Trypanothione synthesis in Crithidia revisited (2005), J. Biol. Chem., 280, 6850-6860.
[Oza 2005] Oza, S.L.; Shaw, M.P.; Wyllie, S.; Fairlamb, A.H. Trypanothione biosynthesis in Leishmania major (2005), Mol. Biochem. Parasitol., 139, 107-116.
[Pai 2006] Pai, C.H.; Chiang, B.Y.; Ko, T.P.; Chou, C.C.; Chong, C.M.; Yen, F.J.; Chen, S.; Coward, J.K.; Wang, A.H.; Lin, C.H. Dual binding sites for translocation catalysis by Escherichia coli glutathionylspermidine synthetase (2006), EMBO J., 25, 5970-5982.
[Oza 2008] Oza, S.L.; Chen, S.; Wyllie, S.; Coward, J.K.; Fairlamb, A.H. ATP-dependent ligases in trypanothione biosynthesis - kinetics of catalysis and inhibition by phosphinic acid pseudopeptides (2008), FEBS J., 275, 5408-5421.
[Chiang 2010] Chiang, B.Y.; Chen, T.C.; Pai, C.H.; Chou, C.C.; Chen, H.H.; Ko, T.P.; Hsu, W.H.; Chang, C.Y.; Wu, W.F.; Wang, A.H.; Lin, C.H. Protein S-thiolation by Glutathionylspermidine (Gsp): the role of Escherichia coli Gsp synthetase/amidase in redox regulation (2010), J. Biol. Chem., 285, 25345-25353.
[Pai 2011] Pai, C.H.; Wu, H.J.; Lin, C.H.; Wang, A.H. Structure and mechanism of Escherichia coli glutathionylspermidine amidase belonging to the family of cysteine; histidine-dependent amidohydrolases/peptidases (2011), Protein Sci., 20, 557-566.
[Chattopadhyay 2013] Chattopadhyay, M.K.; Chen, W.; Tabor, H. Escherichia coli glutathionylspermidine synthetase/amidase: phylogeny and effect on regulation of gene expression (2013), FEMS Microbiol. Lett., 338, 132-140.
[Sui 2012] Sui, L.; Warren, J.C.; Russell, J.P.; Stourman, N.V. Comparison of the functions of glutathionylspermidine synthetase/amidase from E. coli and its predicted homologues YgiC and YjfC (2012), Int. J. Biochem. Mol. Biol., 3, 302-312.
[Sousa 2014] Sousa, A.F.; Gomes-Alves, A.G.; Benitez, D.; Comini, M.A.; Flohe, L.; Jaeger, T.; Passos, J.; Stuhlmann, F.; Tomas, A.M.; Castro, H. Genetic and chemical analyses reveal that trypanothione synthetase but not glutathionylspermidine synthetase is essential for Leishmania infantum (2014), Free Radic. Biol. Med., 73, 229-238 .